MNXR205908: reaction in the MetaNetX namespace

Reaction: 1-Nonadecanoylglycerophosphocholine, Sn1-Lpc (19:0) (MNXM1560706) + cholesterol ester (MNXM1564118) = Phosphatidylcholine (MNXM1564056) + cholesterol (MNXM726122)
Not balanced or not checked.
Compounds:
- 1-Nonadecanoylglycerophosphocholine, Sn1-Lpc (19:0) (MNXM1560706; vmhM:pcholn19_hs), C27H57NO7P, charge 1, SMILES CCCCCCCCCCCCCCCCCCC(=O)OCC(O)COP(=O)(O)OCC[N+](C)(C)C
- cholesterol ester (MNXM1564118; vmhM:xolest2_hs), C28H45O2*, charge 0, SMILES [*]C(=O)O[C@H]1CC[C@@]2(C)C(=CC[C@H]3[C@@H]4CC[C@H]([C@H](C)CCCC(C)C)[C@@]4(C)CC[C@@H]32)C1
- Phosphatidylcholine (MNXM1564056; vmhM:pchol_hs), C10H18NO8P*2, charge 0, SMILES [*]C(=O)OCC(COP(=O)([O-])OCC[N+](C)(C)C)OC([*])=O
- cholesterol (MNXM726122; chebi:16113), C27H46O, charge 0, SMILES CC(C)CCC[C@@H](C)[C@H]1CC[C@H]2[C@@H]3CC=C4C[C@@H](O)CC[C@]4(C)[C@H]3CC[C@]12C

The same reaction in each source database:
- VMH LCAT32e: cholesterol + Phosphatidylcholine => cholesterol ester + 1-Nonadecanoylglycerophosphocholine, Sn1-Lpc (19:0)
